One subsystem of iLB1027_lipid, a genome-scale metabolic model of Phaeodactylum tricornutum CCAP 1055/1: 1121 reactions and 6 genes (part 10 of 11).

925. Phospholipid: diacylglycerol acyltransferase (20:5(5Z,8Z,11Z,14Z,17Z)/20:5(5Z,8Z,11Z,14Z,17Z)/16:0)
   1,2-Diacyl-sn-glycerol(20:5(5Z,8Z,11Z,14Z,17Z)/20:5(5Z,8Z,11Z,14Z,17Z)) + Phosphatidylcholine(16:1(9Z)/16:0) -> 1-16:1(9Z)-2-lysophosphatidylcholine + Triacylglycerol (20:5(5Z,8Z,11Z,14Z,17Z)/20:5(5Z,8Z,11Z,14Z,17Z)/16:0)  (cytosol)
   Genes: PHATRDRAFT_49702

926. Phospholipid: diacylglycerol acyltransferase (14:0/20:5(5Z,8Z,11Z,14Z,17Z)/18:3(6Z,9Z,12Z))
   1,2-Diacyl-sn-glycerol(14:0/20:5(5Z,8Z,11Z,14Z,17Z)) + Phosphatidylcholine(18:2(9Z,12Z)/18:3(6Z,9Z,12Z)) -> 1-18:2(9Z,12Z)-2-lysophosphatidylcholine + Triacylglycerol (14:0/20:5(5Z,8Z,11Z,14Z,17Z)/18:3(6Z,9Z,12Z))  (cytosol)
   Genes: PHATRDRAFT_49702

927. Phospholipid: diacylglycerol acyltransferase (20:5(5Z,8Z,11Z,14Z,17Z)/20:5(5Z,8Z,11Z,14Z,17Z)/16:0)
   1,2-Diacyl-sn-glycerol(20:5(5Z,8Z,11Z,14Z,17Z)/20:5(5Z,8Z,11Z,14Z,17Z)) + Phosphatidylcholine(18:0/16:0) -> 1-18:0-2-lysophosphatidylcholine + Triacylglycerol (20:5(5Z,8Z,11Z,14Z,17Z)/20:5(5Z,8Z,11Z,14Z,17Z)/16:0)  (cytosol)
   Genes: PHATRDRAFT_49702

928. Phospholipid: diacylglycerol acyltransferase (20:5(5Z,8Z,11Z,14Z,17Z)/20:5(5Z,8Z,11Z,14Z,17Z)/16:0)
   1,2-Diacyl-sn-glycerol(20:5(5Z,8Z,11Z,14Z,17Z)/20:5(5Z,8Z,11Z,14Z,17Z)) + Phosphatidylcholine(18:1(9Z)/16:0) -> 1-18:1(9Z)-2-lysophosphatidylcholine + Triacylglycerol (20:5(5Z,8Z,11Z,14Z,17Z)/20:5(5Z,8Z,11Z,14Z,17Z)/16:0)  (cytosol)
   Genes: PHATRDRAFT_49702

929. Phospholipid: diacylglycerol acyltransferase (16:0/20:5(5Z,8Z,11Z,14Z,17Z)/20:5(5Z,8Z,11Z,14Z,17Z))
   1,2-Diacyl-sn-glycerol(16:0/20:5(5Z,8Z,11Z,14Z,17Z)) + Phosphatidylethanolamine(16:0/20:5(5Z,8Z,11Z,14Z,17Z)) -> 1-Acyl-sn-glycero-3-phosphoethanolamine (n-C16:0) + Triacylglycerol (16:0/20:5(5Z,8Z,11Z,14Z,17Z)/20:5(5Z,8Z,11Z,14Z,17Z))  (cytosol)
   Genes: PHATRDRAFT_49702

930. Phospholipid: diacylglycerol acyltransferase (16:0/20:5(5Z,8Z,11Z,14Z,17Z)/20:5(5Z,8Z,11Z,14Z,17Z))
   1,2-Diacyl-sn-glycerol(16:0/20:5(5Z,8Z,11Z,14Z,17Z)) + Phosphatidylethanolamine(16:1(9Z)/20:5(5Z,8Z,11Z,14Z,17Z)) -> 1-Acyl-sn-glycero-3-phosphoethanolamine (n-C16:1) + Triacylglycerol (16:0/20:5(5Z,8Z,11Z,14Z,17Z)/20:5(5Z,8Z,11Z,14Z,17Z))  (cytosol)
   Genes: PHATRDRAFT_49702

931. Phospholipid: diacylglycerol acyltransferase (16:0/20:5(5Z,8Z,11Z,14Z,17Z)/20:5(5Z,8Z,11Z,14Z,17Z))
   1,2-Diacyl-sn-glycerol(16:0/20:5(5Z,8Z,11Z,14Z,17Z)) + Phosphatidylethanolamine(18:0/20:5(5Z,8Z,11Z,14Z,17Z)) -> 1-Acyl-sn-glycero-3-phosphoethanolamine (n-C18:0) + Triacylglycerol (16:0/20:5(5Z,8Z,11Z,14Z,17Z)/20:5(5Z,8Z,11Z,14Z,17Z))  (cytosol)
   Genes: PHATRDRAFT_49702

932. Phospholipid: diacylglycerol acyltransferase (16:0/20:5(5Z,8Z,11Z,14Z,17Z)/20:5(5Z,8Z,11Z,14Z,17Z))
   1,2-Diacyl-sn-glycerol(16:0/20:5(5Z,8Z,11Z,14Z,17Z)) + Phosphatidylethanolamine(18:1(9Z)/20:5(5Z,8Z,11Z,14Z,17Z)) -> 1-Acyl-sn-glycero-3-phosphoethanolamine (n-C18:1) + Triacylglycerol (16:0/20:5(5Z,8Z,11Z,14Z,17Z)/20:5(5Z,8Z,11Z,14Z,17Z))  (cytosol)
   Genes: PHATRDRAFT_49702

933. Phospholipid: diacylglycerol acyltransferase (16:0/20:5(5Z,8Z,11Z,14Z,17Z)/20:5(5Z,8Z,11Z,14Z,17Z))
   1,2-Diacyl-sn-glycerol(16:0/20:5(5Z,8Z,11Z,14Z,17Z)) + Phosphatidylethanolamine(20:5(5Z,8Z,11Z,14Z,17Z)/20:5(5Z,8Z,11Z,14Z,17Z)) -> 1-20:5(5Z,8Z,11Z,14Z,17Z)-2-lysophosphatidylethanolamine + Triacylglycerol (16:0/20:5(5Z,8Z,11Z,14Z,17Z)/20:5(5Z,8Z,11Z,14Z,17Z))  (cytosol)
   Genes: PHATRDRAFT_49702

934. Phospholipid: diacylglycerol acyltransferase (16:0/20:5(5Z,8Z,11Z,14Z,17Z)/20:5(5Z,8Z,11Z,14Z,17Z))
   1,2-Diacyl-sn-glycerol(16:0/20:5(5Z,8Z,11Z,14Z,17Z)) + Phosphatidylethanolamine(22:6(4Z,7Z,10Z,13Z,16Z,19Z)/20:5(5Z,8Z,11Z,14Z,17Z)) -> 1-22:6(4Z,7Z,10Z,13Z,16Z,19Z)-2-lysophosphatidylethanolamine + Triacylglycerol (16:0/20:5(5Z,8Z,11Z,14Z,17Z)/20:5(5Z,8Z,11Z,14Z,17Z))  (cytosol)
   Genes: PHATRDRAFT_49702

935. Phospholipid: diacylglycerol acyltransferase (20:5(5Z,8Z,11Z,14Z,17Z)/20:5(5Z,8Z,11Z,14Z,17Z)/16:0)
   1,2-Diacyl-sn-glycerol(20:5(5Z,8Z,11Z,14Z,17Z)/20:5(5Z,8Z,11Z,14Z,17Z)) + Phosphatidylcholine(20:5(5Z,8Z,11Z,14Z,17Z)/16:0) -> 1-20:5(5Z,8Z,11Z,14Z,17Z)-2-lysophosphatidylcholine + Triacylglycerol (20:5(5Z,8Z,11Z,14Z,17Z)/20:5(5Z,8Z,11Z,14Z,17Z)/16:0)  (cytosol)
   Genes: PHATRDRAFT_49702

936. Phospholipid: diacylglycerol acyltransferase (20:5(5Z,8Z,11Z,14Z,17Z)/20:5(5Z,8Z,11Z,14Z,17Z)/16:0)
   1,2-Diacyl-sn-glycerol(20:5(5Z,8Z,11Z,14Z,17Z)/20:5(5Z,8Z,11Z,14Z,17Z)) + Phosphatidylcholine(22:6(4Z,7Z,10Z,13Z,16Z,19Z)/16:0) -> 1-22:6(4Z,7Z,10Z,13Z,16Z,19Z)-2-lysophosphatidylcholine + Triacylglycerol (20:5(5Z,8Z,11Z,14Z,17Z)/20:5(5Z,8Z,11Z,14Z,17Z)/16:0)  (cytosol)
   Genes: PHATRDRAFT_49702

937. Phospholipid: diacylglycerol acyltransferase (20:5(5Z,8Z,11Z,14Z,17Z)/20:5(5Z,8Z,11Z,14Z,17Z)/16:0)
   1,2-Diacyl-sn-glycerol(20:5(5Z,8Z,11Z,14Z,17Z)/20:5(5Z,8Z,11Z,14Z,17Z)) + Phosphatidylcholine(18:2(9Z,12Z)/16:0) -> 1-18:2(9Z,12Z)-2-lysophosphatidylcholine + Triacylglycerol (20:5(5Z,8Z,11Z,14Z,17Z)/20:5(5Z,8Z,11Z,14Z,17Z)/16:0)  (cytosol)
   Genes: PHATRDRAFT_49702

938. Phospholipid: diacylglycerol acyltransferase (20:5(5Z,8Z,11Z,14Z,17Z)/20:5(5Z,8Z,11Z,14Z,17Z)/16:0)
   1,2-Diacyl-sn-glycerol(20:5(5Z,8Z,11Z,14Z,17Z)/20:5(5Z,8Z,11Z,14Z,17Z)) + Phosphatidylethanolamine(14:0/16:0) -> 1-Acyl-sn-glycero-3-phosphoethanolamine (n-C14:0) + Triacylglycerol (20:5(5Z,8Z,11Z,14Z,17Z)/20:5(5Z,8Z,11Z,14Z,17Z)/16:0)  (cytosol)
   Genes: PHATRDRAFT_49702

939. Phospholipid: diacylglycerol acyltransferase (20:5(5Z,8Z,11Z,14Z,17Z)/20:5(5Z,8Z,11Z,14Z,17Z)/16:0)
   1,2-Diacyl-sn-glycerol(20:5(5Z,8Z,11Z,14Z,17Z)/20:5(5Z,8Z,11Z,14Z,17Z)) + Phosphatidylethanolamine (dihexadecanoyl, n-C16:0) -> 1-Acyl-sn-glycero-3-phosphoethanolamine (n-C16:0) + Triacylglycerol (20:5(5Z,8Z,11Z,14Z,17Z)/20:5(5Z,8Z,11Z,14Z,17Z)/16:0)  (cytosol)
   Genes: PHATRDRAFT_49702

940. Phospholipid: diacylglycerol acyltransferase (20:5(5Z,8Z,11Z,14Z,17Z)/20:5(5Z,8Z,11Z,14Z,17Z)/16:0)
   1,2-Diacyl-sn-glycerol(20:5(5Z,8Z,11Z,14Z,17Z)/20:5(5Z,8Z,11Z,14Z,17Z)) + Phosphatidylethanolamine(16:1(9Z)/16:0) -> 1-Acyl-sn-glycero-3-phosphoethanolamine (n-C16:1) + Triacylglycerol (20:5(5Z,8Z,11Z,14Z,17Z)/20:5(5Z,8Z,11Z,14Z,17Z)/16:0)  (cytosol)
   Genes: PHATRDRAFT_49702

941. Phospholipid: diacylglycerol acyltransferase (16:0/20:5(5Z,8Z,11Z,14Z,17Z)/20:5(5Z,8Z,11Z,14Z,17Z))
   1,2-Diacyl-sn-glycerol(16:0/20:5(5Z,8Z,11Z,14Z,17Z)) + Phosphatidylethanolamine(18:2(9Z,12Z)/20:5(5Z,8Z,11Z,14Z,17Z)) -> 1-18:2(9Z,12Z)-2-lysophosphatidylethanolamine + Triacylglycerol (16:0/20:5(5Z,8Z,11Z,14Z,17Z)/20:5(5Z,8Z,11Z,14Z,17Z))  (cytosol)
   Genes: PHATRDRAFT_49702

942. Phospholipid: diacylglycerol acyltransferase (16:1(9Z)/20:5(5Z,8Z,11Z,14Z,17Z)/16:1(9Z))
   1,2-Diacyl-sn-glycerol(16:1(9Z)/20:5(5Z,8Z,11Z,14Z,17Z)) + Phosphatidylcholine(14:0/16:1(9Z)) -> 1-14:0-2-lysophosphatidylcholine + Triacylglycerol (16:1(9Z)/20:5(5Z,8Z,11Z,14Z,17Z)/16:1(9Z))  (cytosol)
   Genes: PHATRDRAFT_49702

943. Phospholipid: diacylglycerol acyltransferase (16:1(9Z)/20:5(5Z,8Z,11Z,14Z,17Z)/16:1(9Z))
   1,2-Diacyl-sn-glycerol(16:1(9Z)/20:5(5Z,8Z,11Z,14Z,17Z)) + Phosphatidylcholine(16:0/16:1(9Z)) -> 1-16:0-2-lysophosphatidylcholine + Triacylglycerol (16:1(9Z)/20:5(5Z,8Z,11Z,14Z,17Z)/16:1(9Z))  (cytosol)
   Genes: PHATRDRAFT_49702

944. Phospholipid: diacylglycerol acyltransferase (20:5(5Z,8Z,11Z,14Z,17Z)/20:5(5Z,8Z,11Z,14Z,17Z)/16:0)
   1,2-Diacyl-sn-glycerol(20:5(5Z,8Z,11Z,14Z,17Z)/20:5(5Z,8Z,11Z,14Z,17Z)) + Phosphatidylethanolamine(18:0/16:0) -> 1-Acyl-sn-glycero-3-phosphoethanolamine (n-C18:0) + Triacylglycerol (20:5(5Z,8Z,11Z,14Z,17Z)/20:5(5Z,8Z,11Z,14Z,17Z)/16:0)  (cytosol)
   Genes: PHATRDRAFT_49702

945. Phospholipid: diacylglycerol acyltransferase (16:1(9Z)/20:5(5Z,8Z,11Z,14Z,17Z)/16:1(9Z))
   1,2-Diacyl-sn-glycerol(16:1(9Z)/20:5(5Z,8Z,11Z,14Z,17Z)) + Phosphatidylcholine(16:1(9Z)/16:1(9Z)) -> 1-16:1(9Z)-2-lysophosphatidylcholine + Triacylglycerol (16:1(9Z)/20:5(5Z,8Z,11Z,14Z,17Z)/16:1(9Z))  (cytosol)
   Genes: PHATRDRAFT_49702

946. Phospholipid: diacylglycerol acyltransferase (20:5(5Z,8Z,11Z,14Z,17Z)/20:5(5Z,8Z,11Z,14Z,17Z)/16:0)
   1,2-Diacyl-sn-glycerol(20:5(5Z,8Z,11Z,14Z,17Z)/20:5(5Z,8Z,11Z,14Z,17Z)) + Phosphatidylethanolamine(18:1(9Z)/16:0) -> 1-Acyl-sn-glycero-3-phosphoethanolamine (n-C18:1) + Triacylglycerol (20:5(5Z,8Z,11Z,14Z,17Z)/20:5(5Z,8Z,11Z,14Z,17Z)/16:0)  (cytosol)
   Genes: PHATRDRAFT_49702

947. Phospholipid: diacylglycerol acyltransferase (14:0/20:5(5Z,8Z,11Z,14Z,17Z)/18:3(6Z,9Z,12Z))
   1,2-Diacyl-sn-glycerol(14:0/20:5(5Z,8Z,11Z,14Z,17Z)) + Phosphatidylcholine(18:1(9Z)/18:3(6Z,9Z,12Z)) -> 1-18:1(9Z)-2-lysophosphatidylcholine + Triacylglycerol (14:0/20:5(5Z,8Z,11Z,14Z,17Z)/18:3(6Z,9Z,12Z))  (cytosol)
   Genes: PHATRDRAFT_49702

948. Phospholipid: diacylglycerol acyltransferase (20:5(5Z,8Z,11Z,14Z,17Z)/20:5(5Z,8Z,11Z,14Z,17Z)/16:0)
   1,2-Diacyl-sn-glycerol(20:5(5Z,8Z,11Z,14Z,17Z)/20:5(5Z,8Z,11Z,14Z,17Z)) + Phosphatidylethanolamine(20:5(5Z,8Z,11Z,14Z,17Z)/16:0) -> 1-20:5(5Z,8Z,11Z,14Z,17Z)-2-lysophosphatidylethanolamine + Triacylglycerol (20:5(5Z,8Z,11Z,14Z,17Z)/20:5(5Z,8Z,11Z,14Z,17Z)/16:0)  (cytosol)
   Genes: PHATRDRAFT_49702

949. Phospholipid: diacylglycerol acyltransferase (20:5(5Z,8Z,11Z,14Z,17Z)/20:5(5Z,8Z,11Z,14Z,17Z)/16:0)
   1,2-Diacyl-sn-glycerol(20:5(5Z,8Z,11Z,14Z,17Z)/20:5(5Z,8Z,11Z,14Z,17Z)) + Phosphatidylethanolamine(22:6(4Z,7Z,10Z,13Z,16Z,19Z)/16:0) -> 1-22:6(4Z,7Z,10Z,13Z,16Z,19Z)-2-lysophosphatidylethanolamine + Triacylglycerol (20:5(5Z,8Z,11Z,14Z,17Z)/20:5(5Z,8Z,11Z,14Z,17Z)/16:0)  (cytosol)
   Genes: PHATRDRAFT_49702

950. Phospholipid: diacylglycerol acyltransferase (16:1(9Z)/20:5(5Z,8Z,11Z,14Z,17Z)/16:1(9Z))
   1,2-Diacyl-sn-glycerol(16:1(9Z)/20:5(5Z,8Z,11Z,14Z,17Z)) + Phosphatidylcholine(18:0/16:1(9Z)) -> 1-18:0-2-lysophosphatidylcholine + Triacylglycerol (16:1(9Z)/20:5(5Z,8Z,11Z,14Z,17Z)/16:1(9Z))  (cytosol)
   Genes: PHATRDRAFT_49702

951. Phospholipid: diacylglycerol acyltransferase (16:1(9Z)/20:5(5Z,8Z,11Z,14Z,17Z)/16:1(9Z))
   1,2-Diacyl-sn-glycerol(16:1(9Z)/20:5(5Z,8Z,11Z,14Z,17Z)) + Phosphatidylcholine(18:1(9Z)/16:1(9Z)) -> 1-18:1(9Z)-2-lysophosphatidylcholine + Triacylglycerol (16:1(9Z)/20:5(5Z,8Z,11Z,14Z,17Z)/16:1(9Z))  (cytosol)
   Genes: PHATRDRAFT_49702

952. Phospholipid: diacylglycerol acyltransferase (16:1(9Z)/20:5(5Z,8Z,11Z,14Z,17Z)/16:1(9Z))
   1,2-Diacyl-sn-glycerol(16:1(9Z)/20:5(5Z,8Z,11Z,14Z,17Z)) + Phosphatidylcholine(20:5(5Z,8Z,11Z,14Z,17Z)/16:1(9Z)) -> 1-20:5(5Z,8Z,11Z,14Z,17Z)-2-lysophosphatidylcholine + Triacylglycerol (16:1(9Z)/20:5(5Z,8Z,11Z,14Z,17Z)/16:1(9Z))  (cytosol)
   Genes: PHATRDRAFT_49702

953. Phospholipid: diacylglycerol acyltransferase (16:1(9Z)/20:5(5Z,8Z,11Z,14Z,17Z)/16:1(9Z))
   1,2-Diacyl-sn-glycerol(16:1(9Z)/20:5(5Z,8Z,11Z,14Z,17Z)) + Phosphatidylcholine(22:6(4Z,7Z,10Z,13Z,16Z,19Z)/16:1(9Z)) -> 1-22:6(4Z,7Z,10Z,13Z,16Z,19Z)-2-lysophosphatidylcholine + Triacylglycerol (16:1(9Z)/20:5(5Z,8Z,11Z,14Z,17Z)/16:1(9Z))  (cytosol)
   Genes: PHATRDRAFT_49702

954. Phospholipid: diacylglycerol acyltransferase (16:1(9Z)/20:5(5Z,8Z,11Z,14Z,17Z)/16:1(9Z))
   1,2-Diacyl-sn-glycerol(16:1(9Z)/20:5(5Z,8Z,11Z,14Z,17Z)) + Phosphatidylcholine(18:2(9Z,12Z)/16:1(9Z)) -> 1-18:2(9Z,12Z)-2-lysophosphatidylcholine + Triacylglycerol (16:1(9Z)/20:5(5Z,8Z,11Z,14Z,17Z)/16:1(9Z))  (cytosol)
   Genes: PHATRDRAFT_49702

955. Phospholipid: diacylglycerol acyltransferase (16:1(9Z)/20:5(5Z,8Z,11Z,14Z,17Z)/16:1(9Z))
   1,2-Diacyl-sn-glycerol(16:1(9Z)/20:5(5Z,8Z,11Z,14Z,17Z)) + Phosphatidylethanolamine(14:0/16:1(9Z)) -> 1-Acyl-sn-glycero-3-phosphoethanolamine (n-C14:0) + Triacylglycerol (16:1(9Z)/20:5(5Z,8Z,11Z,14Z,17Z)/16:1(9Z))  (cytosol)
   Genes: PHATRDRAFT_49702

956. Phospholipid: diacylglycerol acyltransferase (16:1(9Z)/20:5(5Z,8Z,11Z,14Z,17Z)/16:1(9Z))
   1,2-Diacyl-sn-glycerol(16:1(9Z)/20:5(5Z,8Z,11Z,14Z,17Z)) + Phosphatidylethanolamine(16:0/16:1(9Z)) -> 1-Acyl-sn-glycero-3-phosphoethanolamine (n-C16:0) + Triacylglycerol (16:1(9Z)/20:5(5Z,8Z,11Z,14Z,17Z)/16:1(9Z))  (cytosol)
   Genes: PHATRDRAFT_49702

957. Phospholipid: diacylglycerol acyltransferase (16:1(9Z)/20:5(5Z,8Z,11Z,14Z,17Z)/16:1(9Z))
   1,2-Diacyl-sn-glycerol(16:1(9Z)/20:5(5Z,8Z,11Z,14Z,17Z)) + Phosphatidylethanolamine (dihexadec-9enoyl, n-C16:1) -> 1-Acyl-sn-glycero-3-phosphoethanolamine (n-C16:1) + Triacylglycerol (16:1(9Z)/20:5(5Z,8Z,11Z,14Z,17Z)/16:1(9Z))  (cytosol)
   Genes: PHATRDRAFT_49702

958. Phospholipid: diacylglycerol acyltransferase (20:5(5Z,8Z,11Z,14Z,17Z)/20:5(5Z,8Z,11Z,14Z,17Z)/16:0)
   1,2-Diacyl-sn-glycerol(20:5(5Z,8Z,11Z,14Z,17Z)/20:5(5Z,8Z,11Z,14Z,17Z)) + Phosphatidylethanolamine(18:2(9Z,12Z)/16:0) -> 1-18:2(9Z,12Z)-2-lysophosphatidylethanolamine + Triacylglycerol (20:5(5Z,8Z,11Z,14Z,17Z)/20:5(5Z,8Z,11Z,14Z,17Z)/16:0)  (cytosol)
   Genes: PHATRDRAFT_49702

959. Phospholipid: diacylglycerol acyltransferase (16:0/20:5(5Z,8Z,11Z,14Z,17Z)/20:5(5Z,8Z,11Z,14Z,17Z))
   1,2-Diacyl-sn-glycerol(16:0/20:5(5Z,8Z,11Z,14Z,17Z)) + Phosphatidylcholine(14:0/20:5(5Z,8Z,11Z,14Z,17Z)) -> 1-14:0-2-lysophosphatidylcholine + Triacylglycerol (16:0/20:5(5Z,8Z,11Z,14Z,17Z)/20:5(5Z,8Z,11Z,14Z,17Z))  (cytosol)
   Genes: PHATRDRAFT_49702

960. Phospholipid: diacylglycerol acyltransferase (16:1(9Z)/20:5(5Z,8Z,11Z,14Z,17Z)/16:1(9Z))
   1,2-Diacyl-sn-glycerol(16:1(9Z)/20:5(5Z,8Z,11Z,14Z,17Z)) + Phosphatidylethanolamine(18:0/16:1(9Z)) -> 1-Acyl-sn-glycero-3-phosphoethanolamine (n-C18:0) + Triacylglycerol (16:1(9Z)/20:5(5Z,8Z,11Z,14Z,17Z)/16:1(9Z))  (cytosol)
   Genes: PHATRDRAFT_49702

961. Phospholipid: diacylglycerol acyltransferase (14:0/20:5(5Z,8Z,11Z,14Z,17Z)/18:3(6Z,9Z,12Z))
   1,2-Diacyl-sn-glycerol(14:0/20:5(5Z,8Z,11Z,14Z,17Z)) + Phosphatidylcholine(20:5(5Z,8Z,11Z,14Z,17Z)/18:3(6Z,9Z,12Z)) -> 1-20:5(5Z,8Z,11Z,14Z,17Z)-2-lysophosphatidylcholine + Triacylglycerol (14:0/20:5(5Z,8Z,11Z,14Z,17Z)/18:3(6Z,9Z,12Z))  (cytosol)
   Genes: PHATRDRAFT_49702

962. Phospholipid: diacylglycerol acyltransferase (16:1(9Z)/20:5(5Z,8Z,11Z,14Z,17Z)/16:1(9Z))
   1,2-Diacyl-sn-glycerol(16:1(9Z)/20:5(5Z,8Z,11Z,14Z,17Z)) + Phosphatidylethanolamine(18:1(9Z)/16:1(9Z)) -> 1-Acyl-sn-glycero-3-phosphoethanolamine (n-C18:1) + Triacylglycerol (16:1(9Z)/20:5(5Z,8Z,11Z,14Z,17Z)/16:1(9Z))  (cytosol)
   Genes: PHATRDRAFT_49702

963. Phospholipid: diacylglycerol acyltransferase (16:1(9Z)/20:5(5Z,8Z,11Z,14Z,17Z)/20:5(5Z,8Z,11Z,14Z,17Z))
   1,2-Diacyl-sn-glycerol(16:1(9Z)/20:5(5Z,8Z,11Z,14Z,17Z)) + Phosphatidylethanolamine(22:6(4Z,7Z,10Z,13Z,16Z,19Z)/20:5(5Z,8Z,11Z,14Z,17Z)) -> 1-22:6(4Z,7Z,10Z,13Z,16Z,19Z)-2-lysophosphatidylethanolamine + Triacylglycerol (16:1(9Z)/20:5(5Z,8Z,11Z,14Z,17Z)/20:5(5Z,8Z,11Z,14Z,17Z))  (cytosol)
   Genes: PHATRDRAFT_49702

964. Phospholipid: diacylglycerol acyltransferase (14:0/20:5(5Z,8Z,11Z,14Z,17Z)/18:3(6Z,9Z,12Z))
   1,2-Diacyl-sn-glycerol(14:0/20:5(5Z,8Z,11Z,14Z,17Z)) + Phosphatidylcholine(22:6(4Z,7Z,10Z,13Z,16Z,19Z)/18:3(6Z,9Z,12Z)) -> 1-22:6(4Z,7Z,10Z,13Z,16Z,19Z)-2-lysophosphatidylcholine + Triacylglycerol (14:0/20:5(5Z,8Z,11Z,14Z,17Z)/18:3(6Z,9Z,12Z))  (cytosol)
   Genes: PHATRDRAFT_49702

965. Phospholipid: diacylglycerol acyltransferase (16:1(9Z)/20:5(5Z,8Z,11Z,14Z,17Z)/20:5(5Z,8Z,11Z,14Z,17Z))
   1,2-Diacyl-sn-glycerol(16:1(9Z)/20:5(5Z,8Z,11Z,14Z,17Z)) + Phosphatidylethanolamine(18:2(9Z,12Z)/20:5(5Z,8Z,11Z,14Z,17Z)) -> 1-18:2(9Z,12Z)-2-lysophosphatidylethanolamine + Triacylglycerol (16:1(9Z)/20:5(5Z,8Z,11Z,14Z,17Z)/20:5(5Z,8Z,11Z,14Z,17Z))  (cytosol)
   Genes: PHATRDRAFT_49702

966. Phospholipid: diacylglycerol acyltransferase (16:1(9Z)/20:5(5Z,8Z,11Z,14Z,17Z)/16:1(9Z))
   1,2-Diacyl-sn-glycerol(16:1(9Z)/20:5(5Z,8Z,11Z,14Z,17Z)) + Phosphatidylethanolamine(20:5(5Z,8Z,11Z,14Z,17Z)/16:1(9Z)) -> 1-20:5(5Z,8Z,11Z,14Z,17Z)-2-lysophosphatidylethanolamine + Triacylglycerol (16:1(9Z)/20:5(5Z,8Z,11Z,14Z,17Z)/16:1(9Z))  (cytosol)
   Genes: PHATRDRAFT_49702

967. Phospholipid: diacylglycerol acyltransferase (16:1(9Z)/20:5(5Z,8Z,11Z,14Z,17Z)/16:1(9Z))
   1,2-Diacyl-sn-glycerol(16:1(9Z)/20:5(5Z,8Z,11Z,14Z,17Z)) + Phosphatidylethanolamine(22:6(4Z,7Z,10Z,13Z,16Z,19Z)/16:1(9Z)) -> 1-22:6(4Z,7Z,10Z,13Z,16Z,19Z)-2-lysophosphatidylethanolamine + Triacylglycerol (16:1(9Z)/20:5(5Z,8Z,11Z,14Z,17Z)/16:1(9Z))  (cytosol)
   Genes: PHATRDRAFT_49702

968. Phospholipid: diacylglycerol acyltransferase (16:1(9Z)/20:5(5Z,8Z,11Z,14Z,17Z)/16:1(9Z))
   1,2-Diacyl-sn-glycerol(16:1(9Z)/20:5(5Z,8Z,11Z,14Z,17Z)) + Phosphatidylethanolamine(18:2(9Z,12Z)/16:1(9Z)) -> 1-18:2(9Z,12Z)-2-lysophosphatidylethanolamine + Triacylglycerol (16:1(9Z)/20:5(5Z,8Z,11Z,14Z,17Z)/16:1(9Z))  (cytosol)
   Genes: PHATRDRAFT_49702

969. Phospholipid: diacylglycerol acyltransferase (20:5(5Z,8Z,11Z,14Z,17Z)/20:5(5Z,8Z,11Z,14Z,17Z)/20:4(5Z,8Z,11Z,14Z))
   1,2-Diacyl-sn-glycerol(20:5(5Z,8Z,11Z,14Z,17Z)/20:5(5Z,8Z,11Z,14Z,17Z)) + Phosphatidylcholine(14:0/20:4(5Z,8Z,11Z,14Z)) -> 1-14:0-2-lysophosphatidylcholine + Triacylglycerol (20:5(5Z,8Z,11Z,14Z,17Z)/20:5(5Z,8Z,11Z,14Z,17Z)/20:4(5Z,8Z,11Z,14Z))  (cytosol)
   Genes: PHATRDRAFT_49702

970. Phospholipid: diacylglycerol acyltransferase (20:5(5Z,8Z,11Z,14Z,17Z)/20:5(5Z,8Z,11Z,14Z,17Z)/20:4(5Z,8Z,11Z,14Z))
   1,2-Diacyl-sn-glycerol(20:5(5Z,8Z,11Z,14Z,17Z)/20:5(5Z,8Z,11Z,14Z,17Z)) + Phosphatidylcholine(16:0/20:4(5Z,8Z,11Z,14Z)) -> 1-16:0-2-lysophosphatidylcholine + Triacylglycerol (20:5(5Z,8Z,11Z,14Z,17Z)/20:5(5Z,8Z,11Z,14Z,17Z)/20:4(5Z,8Z,11Z,14Z))  (cytosol)
   Genes: PHATRDRAFT_49702

971. Phospholipid: diacylglycerol acyltransferase (16:1(9Z)/16:1(9Z)/16:1(9Z))
   1,2-Diacyl-sn-glycerol (dihexadec-9-enoyl, n-C16:1) + Phosphatidylcholine(14:0/16:1(9Z)) -> 1-14:0-2-lysophosphatidylcholine + Triacylglycerol (16:1(9Z)/16:1(9Z)/16:1(9Z))  (cytosol)
   Genes: PHATRDRAFT_49702

972. Phospholipid: diacylglycerol acyltransferase (20:5(5Z,8Z,11Z,14Z,17Z)/20:5(5Z,8Z,11Z,14Z,17Z)/20:4(5Z,8Z,11Z,14Z))
   1,2-Diacyl-sn-glycerol(20:5(5Z,8Z,11Z,14Z,17Z)/20:5(5Z,8Z,11Z,14Z,17Z)) + Phosphatidylcholine(16:1(9Z)/20:4(5Z,8Z,11Z,14Z)) -> 1-16:1(9Z)-2-lysophosphatidylcholine + Triacylglycerol (20:5(5Z,8Z,11Z,14Z,17Z)/20:5(5Z,8Z,11Z,14Z,17Z)/20:4(5Z,8Z,11Z,14Z))  (cytosol)
   Genes: PHATRDRAFT_49702

973. Phospholipid: diacylglycerol acyltransferase (14:0/20:5(5Z,8Z,11Z,14Z,17Z)/18:3(6Z,9Z,12Z))
   1,2-Diacyl-sn-glycerol(14:0/20:5(5Z,8Z,11Z,14Z,17Z)) + Phosphatidylethanolamine(14:0/18:3(6Z,9Z,12Z)) -> 1-Acyl-sn-glycero-3-phosphoethanolamine (n-C14:0) + Triacylglycerol (14:0/20:5(5Z,8Z,11Z,14Z,17Z)/18:3(6Z,9Z,12Z))  (cytosol)
   Genes: PHATRDRAFT_49702

974. Phospholipid: diacylglycerol acyltransferase (20:5(5Z,8Z,11Z,14Z,17Z)/20:5(5Z,8Z,11Z,14Z,17Z)/20:4(5Z,8Z,11Z,14Z))
   1,2-Diacyl-sn-glycerol(20:5(5Z,8Z,11Z,14Z,17Z)/20:5(5Z,8Z,11Z,14Z,17Z)) + Phosphatidylcholine(18:0/20:4(5Z,8Z,11Z,14Z)) -> 1-18:0-2-lysophosphatidylcholine + Triacylglycerol (20:5(5Z,8Z,11Z,14Z,17Z)/20:5(5Z,8Z,11Z,14Z,17Z)/20:4(5Z,8Z,11Z,14Z))  (cytosol)
   Genes: PHATRDRAFT_49702

975. Phospholipid: diacylglycerol acyltransferase (16:1(9Z)/16:1(9Z)/16:1(9Z))
   1,2-Diacyl-sn-glycerol (dihexadec-9-enoyl, n-C16:1) + Phosphatidylcholine(16:0/16:1(9Z)) -> 1-16:0-2-lysophosphatidylcholine + Triacylglycerol (16:1(9Z)/16:1(9Z)/16:1(9Z))  (cytosol)
   Genes: PHATRDRAFT_49702

976. Phospholipid: diacylglycerol acyltransferase (16:1(9Z)/16:1(9Z)/16:1(9Z))
   1,2-Diacyl-sn-glycerol (dihexadec-9-enoyl, n-C16:1) + Phosphatidylcholine(16:1(9Z)/16:1(9Z)) -> 1-16:1(9Z)-2-lysophosphatidylcholine + Triacylglycerol (16:1(9Z)/16:1(9Z)/16:1(9Z))  (cytosol)
   Genes: PHATRDRAFT_49702

977. Phospholipid: diacylglycerol acyltransferase (16:1(9Z)/16:1(9Z)/16:1(9Z))
   1,2-Diacyl-sn-glycerol (dihexadec-9-enoyl, n-C16:1) + Phosphatidylcholine(18:0/16:1(9Z)) -> 1-18:0-2-lysophosphatidylcholine + Triacylglycerol (16:1(9Z)/16:1(9Z)/16:1(9Z))  (cytosol)
   Genes: PHATRDRAFT_49702

978. Phospholipid: diacylglycerol acyltransferase (16:1(9Z)/16:1(9Z)/16:1(9Z))
   1,2-Diacyl-sn-glycerol (dihexadec-9-enoyl, n-C16:1) + Phosphatidylcholine(18:1(9Z)/16:1(9Z)) -> 1-18:1(9Z)-2-lysophosphatidylcholine + Triacylglycerol (16:1(9Z)/16:1(9Z)/16:1(9Z))  (cytosol)
   Genes: PHATRDRAFT_49702

979. Phospholipid: diacylglycerol acyltransferase (16:1(9Z)/16:1(9Z)/16:1(9Z))
   1,2-Diacyl-sn-glycerol (dihexadec-9-enoyl, n-C16:1) + Phosphatidylcholine(20:5(5Z,8Z,11Z,14Z,17Z)/16:1(9Z)) -> 1-20:5(5Z,8Z,11Z,14Z,17Z)-2-lysophosphatidylcholine + Triacylglycerol (16:1(9Z)/16:1(9Z)/16:1(9Z))  (cytosol)
   Genes: PHATRDRAFT_49702

980. Phospholipid: diacylglycerol acyltransferase (16:1(9Z)/16:1(9Z)/16:1(9Z))
   1,2-Diacyl-sn-glycerol (dihexadec-9-enoyl, n-C16:1) + Phosphatidylcholine(22:6(4Z,7Z,10Z,13Z,16Z,19Z)/16:1(9Z)) -> 1-22:6(4Z,7Z,10Z,13Z,16Z,19Z)-2-lysophosphatidylcholine + Triacylglycerol (16:1(9Z)/16:1(9Z)/16:1(9Z))  (cytosol)
   Genes: PHATRDRAFT_49702

981. Phospholipid: diacylglycerol acyltransferase (16:1(9Z)/16:1(9Z)/16:1(9Z))
   1,2-Diacyl-sn-glycerol (dihexadec-9-enoyl, n-C16:1) + Phosphatidylcholine(18:2(9Z,12Z)/16:1(9Z)) -> 1-18:2(9Z,12Z)-2-lysophosphatidylcholine + Triacylglycerol (16:1(9Z)/16:1(9Z)/16:1(9Z))  (cytosol)
   Genes: PHATRDRAFT_49702

982. Phospholipid: diacylglycerol acyltransferase (20:5(5Z,8Z,11Z,14Z,17Z)/20:5(5Z,8Z,11Z,14Z,17Z)/20:4(5Z,8Z,11Z,14Z))
   1,2-Diacyl-sn-glycerol(20:5(5Z,8Z,11Z,14Z,17Z)/20:5(5Z,8Z,11Z,14Z,17Z)) + Phosphatidylcholine(18:2(9Z,12Z)/20:4(5Z,8Z,11Z,14Z)) -> 1-18:2(9Z,12Z)-2-lysophosphatidylcholine + Triacylglycerol (20:5(5Z,8Z,11Z,14Z,17Z)/20:5(5Z,8Z,11Z,14Z,17Z)/20:4(5Z,8Z,11Z,14Z))  (cytosol)
   Genes: PHATRDRAFT_49702

983. Phospholipid: diacylglycerol acyltransferase (20:5(5Z,8Z,11Z,14Z,17Z)/20:5(5Z,8Z,11Z,14Z,17Z)/20:4(5Z,8Z,11Z,14Z))
   1,2-Diacyl-sn-glycerol(20:5(5Z,8Z,11Z,14Z,17Z)/20:5(5Z,8Z,11Z,14Z,17Z)) + Phosphatidylcholine(18:1(9Z)/20:4(5Z,8Z,11Z,14Z)) -> 1-18:1(9Z)-2-lysophosphatidylcholine + Triacylglycerol (20:5(5Z,8Z,11Z,14Z,17Z)/20:5(5Z,8Z,11Z,14Z,17Z)/20:4(5Z,8Z,11Z,14Z))  (cytosol)
   Genes: PHATRDRAFT_49702

984. Phospholipid: diacylglycerol acyltransferase (20:5(5Z,8Z,11Z,14Z,17Z)/20:5(5Z,8Z,11Z,14Z,17Z)/20:4(5Z,8Z,11Z,14Z))
   1,2-Diacyl-sn-glycerol(20:5(5Z,8Z,11Z,14Z,17Z)/20:5(5Z,8Z,11Z,14Z,17Z)) + Phosphatidylcholine(20:5(5Z,8Z,11Z,14Z,17Z)/20:4(5Z,8Z,11Z,14Z)) -> 1-20:5(5Z,8Z,11Z,14Z,17Z)-2-lysophosphatidylcholine + Triacylglycerol (20:5(5Z,8Z,11Z,14Z,17Z)/20:5(5Z,8Z,11Z,14Z,17Z)/20:4(5Z,8Z,11Z,14Z))  (cytosol)
   Genes: PHATRDRAFT_49702

985. Phospholipid: diacylglycerol acyltransferase (20:5(5Z,8Z,11Z,14Z,17Z)/20:5(5Z,8Z,11Z,14Z,17Z)/20:4(5Z,8Z,11Z,14Z))
   1,2-Diacyl-sn-glycerol(20:5(5Z,8Z,11Z,14Z,17Z)/20:5(5Z,8Z,11Z,14Z,17Z)) + Phosphatidylcholine(22:6(4Z,7Z,10Z,13Z,16Z,19Z)/20:4(5Z,8Z,11Z,14Z)) -> 1-22:6(4Z,7Z,10Z,13Z,16Z,19Z)-2-lysophosphatidylcholine + Triacylglycerol (20:5(5Z,8Z,11Z,14Z,17Z)/20:5(5Z,8Z,11Z,14Z,17Z)/20:4(5Z,8Z,11Z,14Z))  (cytosol)
   Genes: PHATRDRAFT_49702

986. Phospholipid: diacylglycerol acyltransferase (20:5(5Z,8Z,11Z,14Z,17Z)/20:5(5Z,8Z,11Z,14Z,17Z)/20:4(5Z,8Z,11Z,14Z))
   1,2-Diacyl-sn-glycerol(20:5(5Z,8Z,11Z,14Z,17Z)/20:5(5Z,8Z,11Z,14Z,17Z)) + Phosphatidylethanolamine(14:0/20:4(5Z,8Z,11Z,14Z)) -> 1-Acyl-sn-glycero-3-phosphoethanolamine (n-C14:0) + Triacylglycerol (20:5(5Z,8Z,11Z,14Z,17Z)/20:5(5Z,8Z,11Z,14Z,17Z)/20:4(5Z,8Z,11Z,14Z))  (cytosol)
   Genes: PHATRDRAFT_49702

987. Phospholipid: diacylglycerol acyltransferase (16:1(9Z)/16:1(9Z)/16:1(9Z))
   1,2-Diacyl-sn-glycerol (dihexadec-9-enoyl, n-C16:1) + Phosphatidylethanolamine(14:0/16:1(9Z)) -> 1-Acyl-sn-glycero-3-phosphoethanolamine (n-C14:0) + Triacylglycerol (16:1(9Z)/16:1(9Z)/16:1(9Z))  (cytosol)
   Genes: PHATRDRAFT_49702

988. Phospholipid: diacylglycerol acyltransferase (16:1(9Z)/16:1(9Z)/16:1(9Z))
   1,2-Diacyl-sn-glycerol (dihexadec-9-enoyl, n-C16:1) + Phosphatidylethanolamine(16:0/16:1(9Z)) -> 1-Acyl-sn-glycero-3-phosphoethanolamine (n-C16:0) + Triacylglycerol (16:1(9Z)/16:1(9Z)/16:1(9Z))  (cytosol)
   Genes: PHATRDRAFT_49702

989. Phospholipid: diacylglycerol acyltransferase (20:5(5Z,8Z,11Z,14Z,17Z)/20:5(5Z,8Z,11Z,14Z,17Z)/20:4(5Z,8Z,11Z,14Z))
   1,2-Diacyl-sn-glycerol(20:5(5Z,8Z,11Z,14Z,17Z)/20:5(5Z,8Z,11Z,14Z,17Z)) + Phosphatidylethanolamine(16:0/20:4(5Z,8Z,11Z,14Z)) -> 1-Acyl-sn-glycero-3-phosphoethanolamine (n-C16:0) + Triacylglycerol (20:5(5Z,8Z,11Z,14Z,17Z)/20:5(5Z,8Z,11Z,14Z,17Z)/20:4(5Z,8Z,11Z,14Z))  (cytosol)
   Genes: PHATRDRAFT_49702

990. Phospholipid: diacylglycerol acyltransferase (14:0/20:5(5Z,8Z,11Z,14Z,17Z)/18:3(6Z,9Z,12Z))
   1,2-Diacyl-sn-glycerol(14:0/20:5(5Z,8Z,11Z,14Z,17Z)) + Phosphatidylethanolamine(16:0/18:3(6Z,9Z,12Z)) -> 1-Acyl-sn-glycero-3-phosphoethanolamine (n-C16:0) + Triacylglycerol (14:0/20:5(5Z,8Z,11Z,14Z,17Z)/18:3(6Z,9Z,12Z))  (cytosol)
   Genes: PHATRDRAFT_49702

991. Phospholipid: diacylglycerol acyltransferase (20:5(5Z,8Z,11Z,14Z,17Z)/20:5(5Z,8Z,11Z,14Z,17Z)/20:4(5Z,8Z,11Z,14Z))
   1,2-Diacyl-sn-glycerol(20:5(5Z,8Z,11Z,14Z,17Z)/20:5(5Z,8Z,11Z,14Z,17Z)) + Phosphatidylethanolamine(16:1(9Z)/20:4(5Z,8Z,11Z,14Z)) -> 1-Acyl-sn-glycero-3-phosphoethanolamine (n-C16:1) + Triacylglycerol (20:5(5Z,8Z,11Z,14Z,17Z)/20:5(5Z,8Z,11Z,14Z,17Z)/20:4(5Z,8Z,11Z,14Z))  (cytosol)
   Genes: PHATRDRAFT_49702

992. Phospholipid: diacylglycerol acyltransferase (20:5(5Z,8Z,11Z,14Z,17Z)/20:5(5Z,8Z,11Z,14Z,17Z)/20:4(5Z,8Z,11Z,14Z))
   1,2-Diacyl-sn-glycerol(20:5(5Z,8Z,11Z,14Z,17Z)/20:5(5Z,8Z,11Z,14Z,17Z)) + Phosphatidylethanolamine(18:0/20:4(5Z,8Z,11Z,14Z)) -> 1-Acyl-sn-glycero-3-phosphoethanolamine (n-C18:0) + Triacylglycerol (20:5(5Z,8Z,11Z,14Z,17Z)/20:5(5Z,8Z,11Z,14Z,17Z)/20:4(5Z,8Z,11Z,14Z))  (cytosol)
   Genes: PHATRDRAFT_49702

993. Phospholipid: diacylglycerol acyltransferase (20:5(5Z,8Z,11Z,14Z,17Z)/20:5(5Z,8Z,11Z,14Z,17Z)/20:4(5Z,8Z,11Z,14Z))
   1,2-Diacyl-sn-glycerol(20:5(5Z,8Z,11Z,14Z,17Z)/20:5(5Z,8Z,11Z,14Z,17Z)) + Phosphatidylethanolamine(18:2(9Z,12Z)/20:4(5Z,8Z,11Z,14Z)) -> 1-18:2(9Z,12Z)-2-lysophosphatidylethanolamine + Triacylglycerol (20:5(5Z,8Z,11Z,14Z,17Z)/20:5(5Z,8Z,11Z,14Z,17Z)/20:4(5Z,8Z,11Z,14Z))  (cytosol)
   Genes: PHATRDRAFT_49702

994. Phospholipid: diacylglycerol acyltransferase (16:1(9Z)/16:1(9Z)/16:1(9Z))
   1,2-Diacyl-sn-glycerol (dihexadec-9-enoyl, n-C16:1) + Phosphatidylethanolamine (dihexadec-9enoyl, n-C16:1) -> 1-Acyl-sn-glycero-3-phosphoethanolamine (n-C16:1) + Triacylglycerol (16:1(9Z)/16:1(9Z)/16:1(9Z))  (cytosol)
   Genes: PHATRDRAFT_49702

995. Phospholipid: diacylglycerol acyltransferase (16:1(9Z)/16:1(9Z)/16:1(9Z))
   1,2-Diacyl-sn-glycerol (dihexadec-9-enoyl, n-C16:1) + Phosphatidylethanolamine(18:0/16:1(9Z)) -> 1-Acyl-sn-glycero-3-phosphoethanolamine (n-C18:0) + Triacylglycerol (16:1(9Z)/16:1(9Z)/16:1(9Z))  (cytosol)
   Genes: PHATRDRAFT_49702

996. Phospholipid: diacylglycerol acyltransferase (16:1(9Z)/16:1(9Z)/16:1(9Z))
   1,2-Diacyl-sn-glycerol (dihexadec-9-enoyl, n-C16:1) + Phosphatidylethanolamine(18:1(9Z)/16:1(9Z)) -> 1-Acyl-sn-glycero-3-phosphoethanolamine (n-C18:1) + Triacylglycerol (16:1(9Z)/16:1(9Z)/16:1(9Z))  (cytosol)
   Genes: PHATRDRAFT_49702

997. Phospholipid: diacylglycerol acyltransferase (16:1(9Z)/16:1(9Z)/16:1(9Z))
   1,2-Diacyl-sn-glycerol (dihexadec-9-enoyl, n-C16:1) + Phosphatidylethanolamine(20:5(5Z,8Z,11Z,14Z,17Z)/16:1(9Z)) -> 1-20:5(5Z,8Z,11Z,14Z,17Z)-2-lysophosphatidylethanolamine + Triacylglycerol (16:1(9Z)/16:1(9Z)/16:1(9Z))  (cytosol)
   Genes: PHATRDRAFT_49702

998. Phospholipid: diacylglycerol acyltransferase (20:5(5Z,8Z,11Z,14Z,17Z)/20:5(5Z,8Z,11Z,14Z,17Z)/20:4(5Z,8Z,11Z,14Z))
   1,2-Diacyl-sn-glycerol(20:5(5Z,8Z,11Z,14Z,17Z)/20:5(5Z,8Z,11Z,14Z,17Z)) + Phosphatidylethanolamine(18:1(9Z)/20:4(5Z,8Z,11Z,14Z)) -> 1-Acyl-sn-glycero-3-phosphoethanolamine (n-C18:1) + Triacylglycerol (20:5(5Z,8Z,11Z,14Z,17Z)/20:5(5Z,8Z,11Z,14Z,17Z)/20:4(5Z,8Z,11Z,14Z))  (cytosol)
   Genes: PHATRDRAFT_49702

999. Phospholipid: diacylglycerol acyltransferase (20:5(5Z,8Z,11Z,14Z,17Z)/20:5(5Z,8Z,11Z,14Z,17Z)/20:4(5Z,8Z,11Z,14Z))
   1,2-Diacyl-sn-glycerol(20:5(5Z,8Z,11Z,14Z,17Z)/20:5(5Z,8Z,11Z,14Z,17Z)) + Phosphatidylethanolamine(20:5(5Z,8Z,11Z,14Z,17Z)/20:4(5Z,8Z,11Z,14Z)) -> 1-20:5(5Z,8Z,11Z,14Z,17Z)-2-lysophosphatidylethanolamine + Triacylglycerol (20:5(5Z,8Z,11Z,14Z,17Z)/20:5(5Z,8Z,11Z,14Z,17Z)/20:4(5Z,8Z,11Z,14Z))  (cytosol)
   Genes: PHATRDRAFT_49702

1000. Phospholipid: diacylglycerol acyltransferase (20:5(5Z,8Z,11Z,14Z,17Z)/20:5(5Z,8Z,11Z,14Z,17Z)/20:4(5Z,8Z,11Z,14Z))
   1,2-Diacyl-sn-glycerol(20:5(5Z,8Z,11Z,14Z,17Z)/20:5(5Z,8Z,11Z,14Z,17Z)) + Phosphatidylethanolamine(22:6(4Z,7Z,10Z,13Z,16Z,19Z)/20:4(5Z,8Z,11Z,14Z)) -> 1-22:6(4Z,7Z,10Z,13Z,16Z,19Z)-2-lysophosphatidylethanolamine + Triacylglycerol (20:5(5Z,8Z,11Z,14Z,17Z)/20:5(5Z,8Z,11Z,14Z,17Z)/20:4(5Z,8Z,11Z,14Z))  (cytosol)
   Genes: PHATRDRAFT_49702

1001. Phospholipid: diacylglycerol acyltransferase (20:5(5Z,8Z,11Z,14Z,17Z)/20:5(5Z,8Z,11Z,14Z,17Z)/20:5(5Z,8Z,11Z,14Z,17Z))
   1,2-Diacyl-sn-glycerol(20:5(5Z,8Z,11Z,14Z,17Z)/20:5(5Z,8Z,11Z,14Z,17Z)) + Phosphatidylcholine(14:0/20:5(5Z,8Z,11Z,14Z,17Z)) -> 1-14:0-2-lysophosphatidylcholine + Triacylglycerol (20:5(5Z,8Z,11Z,14Z,17Z)/20:5(5Z,8Z,11Z,14Z,17Z)/20:5(5Z,8Z,11Z,14Z,17Z))  (cytosol)
   Genes: PHATRDRAFT_49702

1002. Phospholipid: diacylglycerol acyltransferase (20:5(5Z,8Z,11Z,14Z,17Z)/20:5(5Z,8Z,11Z,14Z,17Z)/20:5(5Z,8Z,11Z,14Z,17Z))
   1,2-Diacyl-sn-glycerol(20:5(5Z,8Z,11Z,14Z,17Z)/20:5(5Z,8Z,11Z,14Z,17Z)) + Phosphatidylcholine(16:0/20:5(5Z,8Z,11Z,14Z,17Z)) -> 1-16:0-2-lysophosphatidylcholine + Triacylglycerol (20:5(5Z,8Z,11Z,14Z,17Z)/20:5(5Z,8Z,11Z,14Z,17Z)/20:5(5Z,8Z,11Z,14Z,17Z))  (cytosol)
   Genes: PHATRDRAFT_49702

1003. Phospholipid: diacylglycerol acyltransferase (16:1(9Z)/16:1(9Z)/16:1(9Z))
   1,2-Diacyl-sn-glycerol (dihexadec-9-enoyl, n-C16:1) + Phosphatidylethanolamine(22:6(4Z,7Z,10Z,13Z,16Z,19Z)/16:1(9Z)) -> 1-22:6(4Z,7Z,10Z,13Z,16Z,19Z)-2-lysophosphatidylethanolamine + Triacylglycerol (16:1(9Z)/16:1(9Z)/16:1(9Z))  (cytosol)
   Genes: PHATRDRAFT_49702

1004. Phospholipid: diacylglycerol acyltransferase (16:1(9Z)/16:1(9Z)/16:1(9Z))
   1,2-Diacyl-sn-glycerol (dihexadec-9-enoyl, n-C16:1) + Phosphatidylethanolamine(18:2(9Z,12Z)/16:1(9Z)) -> 1-18:2(9Z,12Z)-2-lysophosphatidylethanolamine + Triacylglycerol (16:1(9Z)/16:1(9Z)/16:1(9Z))  (cytosol)
   Genes: PHATRDRAFT_49702

1005. Phospholipid: diacylglycerol acyltransferase (16:1(9Z)/20:5(5Z,8Z,11Z,14Z,17Z)/20:5(5Z,8Z,11Z,14Z,17Z))
   1,2-Diacyl-sn-glycerol(16:1(9Z)/20:5(5Z,8Z,11Z,14Z,17Z)) + Phosphatidylcholine(14:0/20:5(5Z,8Z,11Z,14Z,17Z)) -> 1-14:0-2-lysophosphatidylcholine + Triacylglycerol (16:1(9Z)/20:5(5Z,8Z,11Z,14Z,17Z)/20:5(5Z,8Z,11Z,14Z,17Z))  (cytosol)
   Genes: PHATRDRAFT_49702

1006. Phospholipid: diacylglycerol acyltransferase (16:1(9Z)/20:5(5Z,8Z,11Z,14Z,17Z)/20:5(5Z,8Z,11Z,14Z,17Z))
   1,2-Diacyl-sn-glycerol(16:1(9Z)/20:5(5Z,8Z,11Z,14Z,17Z)) + Phosphatidylcholine(16:0/20:5(5Z,8Z,11Z,14Z,17Z)) -> 1-16:0-2-lysophosphatidylcholine + Triacylglycerol (16:1(9Z)/20:5(5Z,8Z,11Z,14Z,17Z)/20:5(5Z,8Z,11Z,14Z,17Z))  (cytosol)
   Genes: PHATRDRAFT_49702

1007. Phospholipid: diacylglycerol acyltransferase (16:1(9Z)/20:5(5Z,8Z,11Z,14Z,17Z)/20:5(5Z,8Z,11Z,14Z,17Z))
   1,2-Diacyl-sn-glycerol(16:1(9Z)/20:5(5Z,8Z,11Z,14Z,17Z)) + Phosphatidylcholine(16:1(9Z)/20:5(5Z,8Z,11Z,14Z,17Z)) -> 1-16:1(9Z)-2-lysophosphatidylcholine + Triacylglycerol (16:1(9Z)/20:5(5Z,8Z,11Z,14Z,17Z)/20:5(5Z,8Z,11Z,14Z,17Z))  (cytosol)
   Genes: PHATRDRAFT_49702

1008. Phospholipid: diacylglycerol acyltransferase (20:5(5Z,8Z,11Z,14Z,17Z)/20:5(5Z,8Z,11Z,14Z,17Z)/20:5(5Z,8Z,11Z,14Z,17Z))
   1,2-Diacyl-sn-glycerol(20:5(5Z,8Z,11Z,14Z,17Z)/20:5(5Z,8Z,11Z,14Z,17Z)) + Phosphatidylcholine(16:1(9Z)/20:5(5Z,8Z,11Z,14Z,17Z)) -> 1-16:1(9Z)-2-lysophosphatidylcholine + Triacylglycerol (20:5(5Z,8Z,11Z,14Z,17Z)/20:5(5Z,8Z,11Z,14Z,17Z)/20:5(5Z,8Z,11Z,14Z,17Z))  (cytosol)
   Genes: PHATRDRAFT_49702

1009. Phospholipid: diacylglycerol acyltransferase (20:5(5Z,8Z,11Z,14Z,17Z)/20:5(5Z,8Z,11Z,14Z,17Z)/20:5(5Z,8Z,11Z,14Z,17Z))
   1,2-Diacyl-sn-glycerol(20:5(5Z,8Z,11Z,14Z,17Z)/20:5(5Z,8Z,11Z,14Z,17Z)) + Phosphatidylcholine(18:0/20:5(5Z,8Z,11Z,14Z,17Z)) -> 1-18:0-2-lysophosphatidylcholine + Triacylglycerol (20:5(5Z,8Z,11Z,14Z,17Z)/20:5(5Z,8Z,11Z,14Z,17Z)/20:5(5Z,8Z,11Z,14Z,17Z))  (cytosol)
   Genes: PHATRDRAFT_49702

1010. Phospholipid: diacylglycerol acyltransferase (20:5(5Z,8Z,11Z,14Z,17Z)/20:5(5Z,8Z,11Z,14Z,17Z)/20:5(5Z,8Z,11Z,14Z,17Z))
   1,2-Diacyl-sn-glycerol(20:5(5Z,8Z,11Z,14Z,17Z)/20:5(5Z,8Z,11Z,14Z,17Z)) + Phosphatidylcholine(18:1(9Z)/20:5(5Z,8Z,11Z,14Z,17Z)) -> 1-18:1(9Z)-2-lysophosphatidylcholine + Triacylglycerol (20:5(5Z,8Z,11Z,14Z,17Z)/20:5(5Z,8Z,11Z,14Z,17Z)/20:5(5Z,8Z,11Z,14Z,17Z))  (cytosol)
   Genes: PHATRDRAFT_49702

1011. Phospholipid: diacylglycerol acyltransferase (16:1(9Z)/20:5(5Z,8Z,11Z,14Z,17Z)/20:5(5Z,8Z,11Z,14Z,17Z))
   1,2-Diacyl-sn-glycerol(16:1(9Z)/20:5(5Z,8Z,11Z,14Z,17Z)) + Phosphatidylcholine(18:0/20:5(5Z,8Z,11Z,14Z,17Z)) -> 1-18:0-2-lysophosphatidylcholine + Triacylglycerol (16:1(9Z)/20:5(5Z,8Z,11Z,14Z,17Z)/20:5(5Z,8Z,11Z,14Z,17Z))  (cytosol)
   Genes: PHATRDRAFT_49702

1012. Phospholipid: diacylglycerol acyltransferase (16:1(9Z)/20:5(5Z,8Z,11Z,14Z,17Z)/20:5(5Z,8Z,11Z,14Z,17Z))
   1,2-Diacyl-sn-glycerol(16:1(9Z)/20:5(5Z,8Z,11Z,14Z,17Z)) + Phosphatidylcholine(18:1(9Z)/20:5(5Z,8Z,11Z,14Z,17Z)) -> 1-18:1(9Z)-2-lysophosphatidylcholine + Triacylglycerol (16:1(9Z)/20:5(5Z,8Z,11Z,14Z,17Z)/20:5(5Z,8Z,11Z,14Z,17Z))  (cytosol)
   Genes: PHATRDRAFT_49702

1013. Phospholipid: diacylglycerol acyltransferase (20:5(5Z,8Z,11Z,14Z,17Z)/20:5(5Z,8Z,11Z,14Z,17Z)/20:5(5Z,8Z,11Z,14Z,17Z))
   1,2-Diacyl-sn-glycerol(20:5(5Z,8Z,11Z,14Z,17Z)/20:5(5Z,8Z,11Z,14Z,17Z)) + Phosphatidylcholine(20:5(5Z,8Z,11Z,14Z,17Z)/20:5(5Z,8Z,11Z,14Z,17Z)) -> 1-20:5(5Z,8Z,11Z,14Z,17Z)-2-lysophosphatidylcholine + Triacylglycerol (20:5(5Z,8Z,11Z,14Z,17Z)/20:5(5Z,8Z,11Z,14Z,17Z)/20:5(5Z,8Z,11Z,14Z,17Z))  (cytosol)
   Genes: PHATRDRAFT_49702

1014. Phospholipid: diacylglycerol acyltransferase (16:1(9Z)/20:5(5Z,8Z,11Z,14Z,17Z)/20:5(5Z,8Z,11Z,14Z,17Z))
   1,2-Diacyl-sn-glycerol(16:1(9Z)/20:5(5Z,8Z,11Z,14Z,17Z)) + Phosphatidylcholine(20:5(5Z,8Z,11Z,14Z,17Z)/20:5(5Z,8Z,11Z,14Z,17Z)) -> 1-20:5(5Z,8Z,11Z,14Z,17Z)-2-lysophosphatidylcholine + Triacylglycerol (16:1(9Z)/20:5(5Z,8Z,11Z,14Z,17Z)/20:5(5Z,8Z,11Z,14Z,17Z))  (cytosol)
   Genes: PHATRDRAFT_49702

1015. Phospholipid: diacylglycerol acyltransferase (14:0/20:5(5Z,8Z,11Z,14Z,17Z)/18:3(6Z,9Z,12Z))
   1,2-Diacyl-sn-glycerol(14:0/20:5(5Z,8Z,11Z,14Z,17Z)) + Phosphatidylethanolamine(16:1(9Z)/18:3(6Z,9Z,12Z)) -> 1-Acyl-sn-glycero-3-phosphoethanolamine (n-C16:1) + Triacylglycerol (14:0/20:5(5Z,8Z,11Z,14Z,17Z)/18:3(6Z,9Z,12Z))  (cytosol)
   Genes: PHATRDRAFT_49702

1016. Phospholipid: diacylglycerol acyltransferase (16:1(9Z)/20:5(5Z,8Z,11Z,14Z,17Z)/20:5(5Z,8Z,11Z,14Z,17Z))
   1,2-Diacyl-sn-glycerol(16:1(9Z)/20:5(5Z,8Z,11Z,14Z,17Z)) + Phosphatidylcholine(22:6(4Z,7Z,10Z,13Z,16Z,19Z)/20:5(5Z,8Z,11Z,14Z,17Z)) -> 1-22:6(4Z,7Z,10Z,13Z,16Z,19Z)-2-lysophosphatidylcholine + Triacylglycerol (16:1(9Z)/20:5(5Z,8Z,11Z,14Z,17Z)/20:5(5Z,8Z,11Z,14Z,17Z))  (cytosol)
   Genes: PHATRDRAFT_49702

1017. Phospholipid: diacylglycerol acyltransferase (16:1(9Z)/20:5(5Z,8Z,11Z,14Z,17Z)/20:5(5Z,8Z,11Z,14Z,17Z))
   1,2-Diacyl-sn-glycerol(16:1(9Z)/20:5(5Z,8Z,11Z,14Z,17Z)) + Phosphatidylcholine(18:2(9Z,12Z)/20:5(5Z,8Z,11Z,14Z,17Z)) -> 1-18:2(9Z,12Z)-2-lysophosphatidylcholine + Triacylglycerol (16:1(9Z)/20:5(5Z,8Z,11Z,14Z,17Z)/20:5(5Z,8Z,11Z,14Z,17Z))  (cytosol)
   Genes: PHATRDRAFT_49702

1018. Phospholipid: diacylglycerol acyltransferase (20:5(5Z,8Z,11Z,14Z,17Z)/20:5(5Z,8Z,11Z,14Z,17Z)/20:5(5Z,8Z,11Z,14Z,17Z))
   1,2-Diacyl-sn-glycerol(20:5(5Z,8Z,11Z,14Z,17Z)/20:5(5Z,8Z,11Z,14Z,17Z)) + Phosphatidylcholine(22:6(4Z,7Z,10Z,13Z,16Z,19Z)/20:5(5Z,8Z,11Z,14Z,17Z)) -> 1-22:6(4Z,7Z,10Z,13Z,16Z,19Z)-2-lysophosphatidylcholine + Triacylglycerol (20:5(5Z,8Z,11Z,14Z,17Z)/20:5(5Z,8Z,11Z,14Z,17Z)/20:5(5Z,8Z,11Z,14Z,17Z))  (cytosol)
   Genes: PHATRDRAFT_49702

Subsystem: Triacylglycerol biosynthesis